MNXR166739: 2-hydroxy-1,4-benzoxazin-3-one monooxygenase

Reaction: reduced [NADPH--hemoprotein reductase] (MNXM1090405) + 2-hydroxy-2H-1,4-benzoxazin-3(4H)-one (MNXM1426) + O2 (MNXM735438) = oxidized [NADPH--hemoprotein reductase] (MNXM1090406) + DIBOA (MNXM1108040) + H2O (WATER)
Not balanced or not checked.
Compounds:
- reduced [NADPH--hemoprotein reductase] (MNXM1090405; rheaG:11964)
- 2-hydroxy-2H-1,4-benzoxazin-3(4H)-one (MNXM1426; chebi:63559), C8H7NO3, charge 0, SMILES O=C1NC2=C(C=CC=C2)OC1O
- O2 (MNXM735438; chebi:15379), O2, charge 0, SMILES O=O
- oxidized [NADPH--hemoprotein reductase] (MNXM1090406; rheaG:11965)
- DIBOA (MNXM1108040; chebi:63558), C8H7NO4, charge 0, SMILES O=C1C(O)OC2=C(C=CC=C2)N1O
- H2O (WATER; mnx:WATER), H2O, charge 0, SMILES [H]O[H]
EC numbers: 1.14.14.110 (2-hydroxy-1,4-benzoxazin-3-one monooxygenase)

The same reaction in each source database:
- Rhea 31939: 2-hydroxy-2H-1,4-benzoxazin-3(4H)-one + reduced [NADPH--hemoprotein reductase] + O2 = DIBOA + oxidized [NADPH--hemoprotein reductase] + H2O + H(+)
